# Carboprost tromethamine Drug Metabolism (SMP0130656, PW132324)

Organism: Homo sapiens
Category: Metabolic

## Summary
Carboprost tromethamine is a drug that is not metabolized by the human body as determined by current research and biotransformer analysis. Carboprost tromethamine passes through the liver and is then excreted from the body mainly through the kidney.

## Proteins
Solute carrier organic anion transporter family member 1B1 (SLCO1B1, Q9Y6L6)

## Compounds and other labels in the diagram
Carboprost Tromethamine; Liver

## References
PMID 29126136, PMID 10358072, PMID 10601278, PMID 10644574